Organism: Homo sapiens

Steps:

Step 1: Transference
L-erythro-4-Hydroxy-glutamic acid + 2-Oxo-glutaric acid <=> 4-Hydroxy-2-oxo-glutaric acid + L-Glutamic acid
Compartment: cell
Catalysed by: GOT2 | GOT1

Participating genes (2): GOT1, GOT2

Name of the pathway: 2-Oxo-glutaric acid + L-erythro-4-Hydroxy-glutamic acid = L-Glutamic acid + D-4-Hydroxy-2-oxo-glutaric acid ( Arginine and Proline metabolism )
INOH (Pathway Commons 12) MI0020669